Organism: Danio rerio
Source: miRTarBase
Content: experimentally tested microRNA to target interactions; genes are those of the organism named

Repressed targets with strong evidence (6):
- ap2m1b (adaptor related protein complex 2 subunit mu 1b): Luciferase reporter assay; PMID 19240126
- dpm1 (dolichyl-phosphate mannosyltransferase subunit 1, catalytic): Luciferase reporter assay; PMID 19240126
- pfn2a (profilin 2a): Luciferase reporter assay; PMID 19240126
- smarcd1 (SWI/SNF related BAF chromatin remodeling complex subunit D1): Luciferase reporter assay; PMID 19240126
- snx5 (sorting nexin 5): Luciferase reporter assay; PMID 19240126
- tpm3 (tropomyosin 3): Luciferase reporter assay; PMID 19240126

microRNA: dre-miR-133a-3p
